ModelSEED model template for fungi. Each reaction is followed by the functional roles that bring it into a model.

2 5-Aminolevulinate => 2 H2O + H+ + Porphobilinogen (rxn00029; conditional)
  requires: Porphobilinogen synthase (EC 4.2.1.24)
H2O + 4 Porphobilinogen => 4 NH3 + Hydroxymethylbilane (rxn00060; conditional)
  requires: Porphobilinogen deaminase (EC 2.5.1.61)
Hydroxymethylbilane <=> H2O + UroporphyrinogenIII (rxn02264; conditional)
  requires: Uroporphyrinogen-III synthase (EC 4.2.1.75)
2 S-Adenosyl-L-methionine + UroporphyrinogenIII <=> 2 S-Adenosyl-homocysteine + H+ + Precorrin 2 (rxn02287; conditional)
NAD + Precorrin 2 <=> NADH + 2 H+ + Sirohydrochlorin (rxn02774; conditional)
Co2+ + Sirohydrochlorin <=> 2 H+ + Cobalt-precorrin 2 (rxn04045; conditional)
  requires: Sirohydrochlorin cobaltochelatase (EC 4.99.1.3) OR Sirohydrochlorin cobaltochelatase CbiK (EC 4.99.1.3)
O2 + 2 D-Urobilinogen <=> 2 H2O + 2 D-Urobilin (rxn00051; gapfilling)
2 H2O + NAD + 2 Vitamin B12r <=> NADH + 2 H+ + 2 Aquacobalamin (rxn00072; conditional)
NAD + 2 Cbl <=> NADH + 2 Vitamin B12r (rxn00074; conditional)
  requires: Cob(II)alamin reductase
NADPH + 2 H+ + 2 Aquacobalamin <=> 2 H2O + NADP + 2 Vitamin B12r (rxn00080; conditional)
Pyruvate + 5-Aminolevulinate <=> L-Alanine + 4,5-Dioxopentanoate (rxn01628; conditional)
5-Aminolevulinate <=> L-Glutamate1-semialdehyde (rxn01629; conditional)
  requires: Glutamate-1-semialdehyde aminotransferase (EC 5.4.3.8)
2 UDPglucuronate + Bilirubin <=> 2 UDP + Bilirubin-bisglucuronoside (rxn01721; conditional)
NAD + Bilirubin <=> NADH + H+ + Biliverdin (rxn01722; conditional)
2 H+ + Biliverdin + Reducedferredoxin <=> 15,16-Dihydrobiliverdin + Oxidizedferredoxin (rxn06981; conditional)
2 H+ + 15,16-Dihydrobiliverdin + Reducedferredoxin <=> (3Z)-Phycoerythrobilin + Oxidizedferredoxin (rxn06982; conditional)
(3Z)-Phycocyanobilin <=> (3Z)-Phycoerythrobilin (rxn11640; gapfilling)
NADP + Bilirubin <=> NADPH + H+ + Biliverdin (rxn01723; conditional)
O2 + 2 Bilirubin <=> 2 H2O + 2 Biliverdin (rxn01724; conditional)
2 H+ + Siroheme <=> Sirohydrochlorin + Fe+2 (rxn02056; conditional)
  requires: Sirohydrochlorin ferrochelatase (EC 4.99.1.4)
O2 + 4 H+ + 4 Fe+2 <=> 2 H2O + 4 Fe+3 (rxn00056; conditional)
  requires: Ferroxidase (EC 1.16.3.1)
NADP + HCN + Cbl <=> NADPH + Dicopac (rxn02151; conditional)
Nicotinate ribonucleotide + Dimethylbenzimidazole <=> H+ + Niacin + alpha-Ribazole 5'-phosphate (rxn02897; conditional)
  requires: Nicotinate-nucleotide--dimethylbenzimidazole phosphoribosyltransferase (EC 2.4.2.21)
H2O + alpha-Ribazole 5'-phosphate => Phosphate + alpha-Ribazole (rxn03150; conditional)
  requires: Alpha-ribazole-5'-phosphate phosphatase (EC 3.1.3.73)
alpha-Ribazole + Adenosylcobinamide-GDP <=> 2 H+ + GMP + Calomide (rxn03538; conditional)
  requires: Cobalamin synthase
2 S-Adenosyl-L-methionine + Precorrin 6B <=> CO2 + 2 S-Adenosyl-homocysteine + 2 H+ + Precorrin 8 (rxn03491; conditional)
  requires: Cobalt-precorrin-6y C15-methyltransferase [decarboxylating] (EC 2.1.1.-) OR Cobalt-precorrin-6y C5-methyltransferase (EC 2.1.1.-)
2 H+ + Precorrin 8 <=> Hydrogenobyrinate (rxn03512; conditional)
  requires: Cobalt-precorrin-8x methylmutase (EC 5.4.1.2)
2 H2O + 2 ATP + 2 L-Glutamine + Hydrogenobyrinate <=> 2 ADP + 2 Phosphate + 2 L-Glutamate + 2 H+ + Hydrogenobyrinate diamide (rxn06887; conditional)
ATP + L-Glutamate + tRNA-Glu => PPi + AMP + H+ + L-Glutamyl-tRNA-Glu (rxn06937; conditional)
  requires: Glutamyl-tRNA synthetase (EC 6.1.1.17)
NADPH + H+ + L-Glutamyl-tRNA-Glu <=> NADP + L-Glutamate1-semialdehyde + tRNA-Glu (rxn06591; conditional)
  requires: Glutamyl-tRNA reductase (EC 1.2.1.70)
NADP + Precorrin 6B <=> NADPH + H+ + Precorrin 6A (rxn03492; conditional)
  requires: Cobalt-precorrin-6x reductase (EC 1.3.1.54)
S-Adenosyl-L-methionine + Cobalt-precorrin 3 <=> S-Adenosyl-homocysteine + H+ + Cobalt-precorrin 4 (rxn04047; conditional)
  requires: Cobalt-precorrin-3b C17-methyltransferase OR precorrin-3B C17-methyltransferase (EC 2.1.1.131)
S-Adenosyl-L-methionine + H+ + Cobalt-precorrin 4 <=> S-Adenosyl-homocysteine + Cobalt-precorrin 5 (rxn04048; conditional)
  requires: Cobalt-precorrin-4 C11-methyltransferase (EC 2.1.1.133)
H2O + Cobalt-precorrin 5 <=> Acetaldehyde + Cobalt-precorrin 5B (rxn07586; conditional)
  requires: Cobalamin biosynthesis protein CbiG
S-Adenosyl-L-methionine + Cobalt-precorrin 5B <=> S-Adenosyl-homocysteine + 2 H+ + Cobalt-precorrin 6 (rxn07587; conditional)
  requires: Cobalt-precorrin-6 synthase, anaerobic
NADPH + 2 H+ + Cobalt-precorrin 6 <=> NADP + Cobalt-precorrin 6B (rxn04050; conditional)
  requires: Cobalt-precorrin-6x reductase (EC 1.3.1.54)
O2 + 2 Urobilinogen <=> 2 H2O + 2 I-Urobilin (rxn04148; gapfilling)
O2 + 2 L-Urobilinogen <=> 2 H2O + 2 L-Urobilin (rxn04149; gapfilling)
NADPH + H+ + Divinyl chlorophyllide a <=> NADP + Chlorophyllide (rxn04159; conditional)
  requires: Divinyl protochlorophyllide a 8-vinyl-reductase (EC 1.3.1.75)
NADP + Chlorophyllide <=> NADPH + H+ + Protochlorophyllide (rxn02716; conditional)
  requires: Light-dependent protochlorophyllide reductase (EC 1.3.1.33)
H2O + ATP + H+ + Protochlorophyllide <=> ADP + Phosphate + Chlorophyllide (rxn04160; conditional)
  requires: Light-independent protochlorophyllide reductase subunit N (EC 1.18.-.-) OR Light-independent protochlorophyllide reductase subunit B (EC 1.18.-.-) OR Light-independent protochlorophyllide reductase iron-sulfur ATP-binding protein ChlL (EC 1.18.-.-)
2 H+ + Chlorophyllide + Phytyl diphosphate <=> PPi + Chlorophyll a (rxn04161; conditional)
  requires: Chlorophyll a synthase ChlG (EC 2.5.1.62)
H2O + Chlorophyll a <=> 2 H+ + Phytol + Chlorophyllide (rxn03895; conditional)
  requires: chlorophyllase (EC 3.1.1.14)
NADPH + O2 + H+ + Chlorophyllide <=> H2O + NADP + 7-Hydroxychlorophyllide a (rxn11737; conditional)
NADPH + O2 + H+ + 7-Hydroxychlorophyllide a <=> 2 H2O + NADP + Chlorophyllide b (rxn11738; conditional)
NADP + Divinyl chlorophyllide a <=> NADPH + H+ + Divinylprotochlorophyllide (rxn04162; conditional)
  requires: Light-dependent protochlorophyllide reductase (EC 1.3.1.33)
2 H+ + Divinylprotochlorophyllide <=> Protochlorophyllide (rxn04158; conditional)
  requires: Protein BchJ, involved in reduction of C-8 vinyl of divinyl protochlorophyllide
ATP + L-Threonine => ADP + H+ + L-Threonine phosphate (rxn04386; conditional)
H+ + L-Threonine phosphate => CO2 + (R)-1-Aminopropan-2-yl phosphate (rxn04385; conditional)
  requires: L-threonine 3-O-phosphate decarboxylase (EC 4.1.1.81)
ATP + (R)-1-Aminopropan-2-yl phosphate + Adenosylcobyric acid <=> ADP + Phosphate + H+ + Adenosyl cobinamide phosphate (rxn04384; conditional)
  requires: Adenosylcobinamide-phosphate synthase
GTP + H+ + Adenosyl cobinamide phosphate <=> PPi + Adenosylcobinamide-GDP (rxn03537; conditional)
  requires: Adenosylcobinamide-phosphate guanylyltransferase (EC 2.7.7.62)
ATP + H+ + Cobinamide <=> Triphosphate + Adenosyl cobinamide (rxn05029; conditional)
  requires: Cob(I)alamin adenosyltransferase PduO (EC 2.5.1.17) OR Cob(I)alamin adenosyltransferase (EC 2.5.1.17)
ATP + Adenosyl cobinamide <=> ADP + H+ + Adenosyl cobinamide phosphate (rxn03536; conditional)
  requires: Adenosylcobinamide-phosphate guanylyltransferase (EC 2.7.7.62)
S-Adenosyl-L-methionine + Cobalt-precorrin 6B <=> S-Adenosyl-homocysteine + H+ + Cobalt-precorrin 7 (rxn07588; conditional)
  requires: Cobalt-precorrin-6y C5-methyltransferase (EC 2.1.1.-)
S-Adenosyl-L-methionine + Cobalt-precorrin 7 <=> CO2 + S-Adenosyl-homocysteine + Cobalt-precorrin 8 (rxn07589; conditional)
  requires: Cobalt-precorrin-6y C15-methyltransferase [decarboxylating] (EC 2.1.1.-)
H+ + Cobalt-precorrin 8 <=> Cobyrinate (rxn04052; conditional)
  requires: Cobalt-precorrin-8x methylmutase (EC 5.4.1.2)
2 H2O + 2 ATP + 2 L-Glutamine + Cobyrinate <=> 2 ADP + 2 Phosphate + 2 L-Glutamate + 2 H+ + Cob(II)yrinate diamide (rxn06979; conditional)
  requires: Cobyrinic acid A,C-diamide synthase
FMNH2 + 2 Cob(II)yrinate diamide <=> FMN + 3 H+ + 2 Cob(I)yrinate diamide (rxn11650; conditional)
  requires: 5,6-dimethylbenzimidazole synthase, flavin destructase family
ATP + 2 H+ + Cob(I)yrinate diamide <=> Triphosphate + Adenosyl cobyrinate diamide (rxn03535; conditional)
  requires: Cob(I)alamin adenosyltransferase PduO (EC 2.5.1.17) OR Cob(I)alamin adenosyltransferase (EC 2.5.1.17)
4 H2O + 4 ATP + 4 L-Glutamine + Adenosyl cobyrinate diamide <=> 4 ADP + 4 Phosphate + 4 L-Glutamate + 6 H+ + Adenosylcobyric acid (rxn03540; conditional)
  requires: Cobyric acid synthase
1-Aminopropan-2-ol + Adenosylcobyric acid <=> H2O + Adenosyl cobinamide (rxn03541; conditional)
  requires: Adenosylcobinamide amidohydrolase (EC 3.5.1.90)
GTP + Adenosyl cobinamide <=> GDP + H+ + Adenosyl cobinamide phosphate (rxn04413; conditional)
  requires: Adenosylcobinamide-phosphate guanylyltransferase (EC 2.7.7.62)
H2O + Pheophorbide a <=> CO2 + Methanol + Pyropheophorbide a (rxn13971; conditional)
NADPH + O2 + 2 H+ + Pheophorbide a <=> NADP + Red chlorophyll catabolite (rxn14170; conditional)
Protoporphyrin + Fe+2 <=> Heme + 2 H+ (rxn00224; conditional)
  requires: Ferrochelatase, protoheme ferro-lyase (EC 4.99.1.1)
Hydroxymethylbilane <=> H2O + UroporphyrinogenI (rxn02265; gapfilling)
4 H+ + UroporphyrinogenI <=> 4 CO2 + CoproporphyrinogenI (rxn03384; conditional)
  requires: Uroporphyrinogen III decarboxylase (EC 4.1.1.37)
4 H+ + UroporphyrinogenIII <=> 4 CO2 + CoproporphyrinogenIII (rxn02288; conditional)
  requires: Uroporphyrinogen III decarboxylase (EC 4.1.1.37)
O2 + 2 H+ + CoproporphyrinogenIII <=> 2 H2O + 2 CO2 + ProtoporphyrinogenIX (rxn02303; conditional)
  requires: Hypothetical radical SAM family enzyme in heat shock gene cluster, similarity with CPO of BS HemN-type OR Coproporphyrinogen III oxidase, aerobic (EC 1.3.3.3)
3 O2 + 2 ProtoporphyrinogenIX <=> 6 H2O + 2 Protoporphyrin (rxn02304; conditional)
  requires: Protoporphyrinogen IX oxidase, aerobic, HemY (EC 1.3.3.4)
H2O + ATP + Mg + Protoporphyrin <=> ADP + Phosphate + 3 H+ + Mg-protoporphyrin IX (rxn02733; conditional)
  requires: Protoporphyrin IX Mg-chelatase subunit I (EC 6.6.1.1) OR Protoporphyrin IX Mg-chelatase subunit H (EC 6.6.1.1) OR Protoporphyrin IX Mg-chelatase subunit D (EC 6.6.1.1)
S-Adenosyl-L-methionine + Mg-protoporphyrin IX <=> S-Adenosyl-homocysteine + Mg-Protoporphyrin IX 13-monomethyl ester (rxn02959; conditional)
  requires: Mg-protoporphyrin O-methyltransferase (EC 2.1.1.11)
NADPH + O2 + H+ + Mg-Protoporphyrin IX 13-monomethyl ester <=> H2O + NADP + 13(1)-Hydroxy-Mg-protoporphyrin IX 13-monomethyl ester (rxn04152; conditional)
  requires: Mg protoporphyrin IX monomethyl ester oxidative cyclase (aerobic) (EC 1.14.13.81)
NADPH + O2 + H+ + 13(1)-Hydroxy-Mg-protoporphyrin IX 13-monomethyl ester <=> 2 H2O + NADP + 13(1)-Oxo-Mg-protoporphyrin IX 13-monomethyl ester (rxn04153; conditional)
  requires: Mg protoporphyrin IX monomethyl ester oxidative cyclase (aerobic) (EC 1.14.13.81)
NADPH + O2 + H+ + 13(1)-Oxo-Mg-protoporphyrin IX 13-monomethyl ester <=> 2 H2O + NADP + Divinylprotochlorophyllide (rxn04154; conditional)
  requires: Mg protoporphyrin IX monomethyl ester oxidative cyclase (aerobic) (EC 1.14.13.81)
NADPH + H+ + Divinylprotochlorophyllide <=> NADP + Protochlorophyllide (rxn04705; conditional)
  requires: Divinyl protochlorophyllide a 8-vinyl-reductase (EC 1.3.1.75)
S-Adenosyl-L-methionine + Precorrin 2 <=> S-Adenosyl-homocysteine + H+ + Precorrin 3A (rxn02775; conditional)
  requires: Cobalt-precorrin-2 C20-methyltransferase (EC 2.1.1.130) OR precorrin-2 C20-methyltransferase (EC 2.1.1.130)
NADH + O2 + 2 H+ + Precorrin 3A <=> H2O + NAD + Precorrin 3B (rxn03532; conditional)
S-Adenosyl-L-methionine + Precorrin 3B <=> S-Adenosyl-homocysteine + 2 H+ + Precorrin 4 (rxn03513; conditional)
  requires: Cobalt-precorrin-3b C17-methyltransferase OR precorrin-3B C17-methyltransferase (EC 2.1.1.131)
S-Adenosyl-L-methionine + Precorrin 4 <=> S-Adenosyl-homocysteine + H+ + Precorrin 5 (rxn03514; conditional)
  requires: Cobalt-precorrin-4 C11-methyltransferase (EC 2.1.1.133)
H2O + S-Adenosyl-L-methionine + Precorrin 5 <=> S-Adenosyl-homocysteine + Acetate + 2 H+ + Precorrin 6A (rxn03534; conditional)
  requires: Precorrin-6A synthase (EC 2.1.1.152)
2 S-Adenosyl-L-methionine + CoproporphyrinogenIII <=> 2 CO2 + 2 L-Methionine + ProtoporphyrinogenIX + 2 5'-Deoxyadenosine (rxn04704; conditional)
  requires: Similar to coproporphyrinogen III oxidase, oxygen-independent (EC 1.3.99.22) OR Coproporphyrinogen III oxidase, oxygen-independent (EC 1.3.99.22)
ATP + 1-Aminopropan-2-ol + Adenosylcobyric acid <=> ADP + Phosphate + H+ + Adenosyl cobinamide (rxn05054; conditional)
  requires: Adenosylcobinamide-phosphate synthase
NAD + 7-Hydroxychlorophyllide a <=> NADH + H+ + Chlorophyllide b (rxn14031; conditional)
  requires: chlorophyll(ide) b reductase (EC 1.1.1.294)
NADP + 7-Hydroxychlorophyllide a <=> NADPH + H+ + Chlorophyllide b (rxn14224; conditional)
  requires: chlorophyll(ide) b reductase (EC 1.1.1.294)

The pathway above is Porphyrin and chlorophyll metabolism.